Organism: Homo sapiens
Source: PhosphoSitePlus regulatory sites

Modified sites with a known effect (5):
- K38 ubiquitylation: KKFSNQYkATIGADF | domain Ras | function: molecular association, regulation; intracellular localization | process: endocytosis, induced | protein binding: RILP (induced) | PMID 26911690
- S72 phosphorylation: AGQERFQsLGVAFYR | domain Ras | function: molecular association, regulation; intracellular localization; phosphorylation; enzymatic activity, induced | process: autophagy, induced; endocytosis, inhibited | protein binding: CCZ1 (disrupted); GDI1 (disrupted) | note: induces mitophagy; induces ERK1/2 and P38 phosphorylation and activation, inhibits EGFR degradation | PMID 26869029; 36344490; 36408770
- K175 sumoylation: TIARNALkQETEVEL | function: protein degradation; molecular association, regulation; enzymatic activity, induced | protein binding: PLEKHM1 (disrupted); RILP (disrupted) | note: SUMOylation prevents bacterial multiplication and SCV stability, increases its GTPase activity | PMID 30510112
- Y183 phosphorylation: QETEVELyNEFPEPI | function: molecular association, regulation; intracellular localization; phosphorylation | process: cell motility, induced | protein binding: CCZ1 (disrupted); Vimentin (induced) | note: induces phosphorylation of AKT and PAK1, regulates NF-kB localization; Dephosphorylated Rab7 shows endosomal membrane localization. | PMID 26869029; 34066419
- K191 ubiquitylation: NEFPEPIkLDKNDRA | function: activity, inhibited | process: carcinogenesis, inhibited; autophagy, inhibited | protein binding: MON1A (disrupted) | PMID 33846303

Protein: RAB7A (RAB7A, member RAS oncogene family)
Protein type: G protein; G protein, monomeric; G protein, monomeric, Rab
UniProt: P51149
